MIR4433B (Homo sapiens): relations recorded in Comparative Toxicogenomics Database

MIR4433B is affected by paracetamol [PMID 28545106]; sodium arsenite [PMID 34032870].